MNXR204059: reaction in the MetaNetX namespace

Reaction: PMF (MNXM01) [side 1] + 6-hydroxy-fluvastatin-glucuronide (MNXM1581265) [side 1] = PMF (MNXM01) [side 2] + 6-hydroxy-fluvastatin-glucuronide (MNXM1581265) [side 2]
Mass and charge balanced. Transport between compartments.
Compounds:
- PMF (MNXM01; mnx:PMF), H, charge 1, SMILES [H+]
- 6-hydroxy-fluvastatin-glucuronide (MNXM1581265; vmhM:6ohfvsglu), C30H32FNNaO11, charge -1, SMILES CC(C)N1C(C=CC(O)CC(O)CC(=O)[O-])=C(C2=CC=C(F)C=C2)C2=C1C=CC=C2OC1OC(C(=O)[O-])C(O)C(O)C1O.[Na+]

The same reaction in each source database:
- VMH 6OHFVSGLUt2: h [extracellular] + 6-hydroxy-fluvastatin-glucuronide [extracellular] => h [cytosol] + 6-hydroxy-fluvastatin-glucuronide [cytosol]
- VMH 6OHFVSGLUt2pp: h [periplasm] + 6-hydroxy-fluvastatin-glucuronide [periplasm] => h [cytosol] + 6-hydroxy-fluvastatin-glucuronide [cytosol]
